[amino-group carrier protein]-6-phospho-L-2-aminoadipate reductase
EC 1.2.1.103
Class: Oxidoreductases > Acting on the aldehyde or oxo group of donors > With NAD+ or NADP+ as acceptor
Systematic name: [amino-group carrier protein]-C-terminal-[N-(1-carboxy-5-oxopentyl)-L-glutamine]:NADP+ 5-oxidoreductase (phosphorylating)
Also called: lysY (gene name)

Reaction
  an [amino-group carrier protein]-C-terminal-[N-(1-carboxy-5-oxopentyl)-L-glutamine] + phosphate + NADP+ = an [amino-group carrier protein]-C-terminal-[N-(1-carboxy-5-phosphooxy-5-oxopentyl)-L-glutamine] + NADPH + H+

Reactions in KEGG
  LysW-gamma-L-alpha-aminoadipyl 6-phosphate + NADPH + H+ <=> LysW-gamma-L-alpha-aminoadipate 6-semialdehyde + NADP+ + Orthophosphate (R09777)

Substrates
  [amino-group carrier protein]-C-terminal-[N-(1-carboxy-5-oxopentyl)-L-glutamine]; phosphate; NADP+

Products
  [amino-group carrier protein]-C-terminal-[N-(1-carboxy-5-phosphooxy-5-oxopentyl)-L-glutamine]; NADPH; H+

Pathways
  Lysine biosynthesis (map00300)
  Metabolic pathways (map01100)

Comment
  The enzyme participates in an L-lysine biosynthesis in certain species of archaea and bacteria.

Orthologs
  [amino group carrier protein]-6-phospho-L-2-aminoadipate/5-phospho-L-glutamate reductase (lysY, argC, K05829)

History
  EC 1.2.1.103 created 2019

References
  Nishida H et al. A prokaryotic gene cluster involved in synthesis of lysine through the amino adipate pathway: a key to the evolution of amino acid biosynthesis. Genome Res 9:1175-83 (1999) PMID:10613839
  Horie A et al. Discovery of proteinaceous N-modification in lysine biosynthesis of Thermus thermophilus. Nat Chem Biol 5:673-9 (2009) PMID:19620981
  Shimizu T et al. Crystal Structure of the LysY.LysW Complex from Thermus thermophilus. J Biol Chem 291:9948-59 (2016) PMID:26966182
